otop1 (ZFIN:ZDB-GENE-030131-1613)
GO-CAM causal activity model. Organism: Danio rerio.

Annotated activities:
- otop1 acts causally upstream of or within otolith mineralization [mutant phenotype: PMID 15581873]
- otop1 acts causally upstream of or within otolith formation [mutant phenotype: PMID 9007244]
- otop1 acts causally upstream of or within inner ear morphogenesis [mutant phenotype: PMID 15480759]
Other statements:
- otop1 (located in membrane) [sequence similarity: PMID 15480759]